iEcDH1_1363: sulfoquinovose degradation V
Organism: Escherichia coli DH1
1 reaction.
The model file names no subsystems; reactions are grouped by the subsystem or pathway that their identifiers have in BiGG, VMH, KEGG or MetaCyc, so a group may be only a fragment of its pathway.

Boundary reactions, extracellular space, leaves the system: Isethionic acid.